MNXR177326: RXN-8799.c

Reaction: NADP(+) (MNXM5) + Divinylprotochlorophyllide (MNXM741308) = NADPH (MNXM738702) + 13(1)-Oxo-Mg-protoporphyrin IX 13-monomethyl ester (MNXM90592)
Not balanced or not checked.
Compounds:
- NADP(+) (MNXM5; chebi:58349), C21H25N7O17P3, charge -3, SMILES NC(=O)C1=CC=C[N+]([C@@H]2O[C@H](COP(=O)([O-])OP(=O)([O-])OC[C@H]3O[C@@H](N4C=NC5=C4N=CN=C5N)[C@H](OP(=O)([O-])[O-])[C@@H]3O)[C@@H](O)[C@H]2O)=C1
- Divinylprotochlorophyllide (MNXM741308; seedM:cpd08631), C35H29MgN4O5, charge -1, SMILES C=CC1=C(C)C2=N/C1=C\C1=C(C)C3=C4/C(=C5\N=C(/C=C6/C(C)=C(C=C)/C(=C/2)N6[Mg]N14)C(C)=C5CCC(=O)[O-])[C@@H](C(=O)OC)C3=O
- NADPH (MNXM738702; chebi:57783), C21H26N7O17P3, charge -4, SMILES NC(=O)C1=CN([C@@H]2O[C@H](COP(=O)([O-])OP(=O)([O-])OC[C@H]3O[C@@H](N4C=NC5=C4N=CN=C5N)[C@H](OP(=O)([O-])[O-])[C@@H]3O)[C@@H](O)[C@H]2O)C=CC1
- 13(1)-Oxo-Mg-protoporphyrin IX 13-monomethyl ester (MNXM90592; seedM:cpd08630), C35H30MgN4O5, charge -2, SMILES C=CC1=C(C)C2=N/C1=C\C1=C(C)C(C([O-])=CC(=O)OC)=C3/C=C4\N=C(/C=C5/C(C)=C(C=C)/C(=C/2)N5[Mg]N13)C(C)=C4CCC(=O)[O-]
EC numbers: 1.14.13.-

The same reaction in each source database:
- ModelSEED rxn25162 (RXN-8799.c): NADPH + 13(1)-Oxo-Mg-protoporphyrin IX 13-monomethyl ester = NADP + 3 H+ + Divinylprotochlorophyllide
